MNXR166908: reaction in the MetaNetX namespace

Reaction: phosphoethanolamine (MNXM187) + 2-hydroxyoctadecanal (MNXM97186) = 4-hydroxyeicosasphinganine 1-phosphate (MNXM97106)
Mass and charge balanced.
Compounds:
- phosphoethanolamine (MNXM187; chebi:58190), C2H7NO4P, charge -1, SMILES [NH3+]CCOP(=O)([O-])[O-]
- 2-hydroxyoctadecanal (MNXM97186; chebi:65084), C18H36O2, charge 0, SMILES CCCCCCCCCCCCCCCCC(O)C=O
- 4-hydroxyeicosasphinganine 1-phosphate (MNXM97106; chebi:64884), C20H43NO6P, charge -1, SMILES CCCCCCCCCCCCCCCC[C@@H](O)[C@@H](O)[C@@H]([NH3+])COP(=O)([O-])[O-]

The same reaction in each source database:
- Rhea 33715: 4-hydroxyeicosasphinganine 1-phosphate = 2-hydroxyoctadecanal + phosphoethanolamine
